RTP5 (Homo sapiens): relations recorded in Comparative Toxicogenomics Database

RTP5 is affected by Resveratrol [PMID 23557933]; benzo[a]pyrene [PMID 27901495, 30157460]; pentanal [PMID 26079696]; valproic acid [PMID 29154799].